Reaction: UDP + H(+) + alpha,alpha-trehalose 6-phosphate = UDP-alpha-D-glucose + D-glucose 6-phosphate
Mass and charge balanced.
Compounds:
- UDP (MNXM1102128; chebi:58223), C9H11N2O12P2, charge -3, SMILES O=C1C=CN([C@@H]2O[C@H](COP(=O)([O-])OP(=O)([O-])[O-])[C@@H](O)[C@H]2O)C(=O)N1
- H(+) (MNXM1; mnx:PROTON), H, charge 1, SMILES [H+]
- alpha,alpha-trehalose 6-phosphate (MNXM448; chebi:58429), C12H21O14P, charge -2, SMILES O=P([O-])([O-])OC[C@H]1O[C@H](O[C@H]2O[C@H](CO)[C@@H](O)[C@H](O)[C@H]2O)[C@H](O)[C@@H](O)[C@@H]1O
- UDP-alpha-D-glucose (MNXM1364019; chebi:58885), C15H22N2O17P2, charge -2, SMILES O=C1C=CN([C@@H]2O[C@H](COP(=O)([O-])OP(=O)([O-])O[C@H]3O[C@H](CO)[C@@H](O)[C@H](O)[C@H]3O)[C@@H](O)[C@H]2O)C(=O)N1
- D-glucose 6-phosphate (MNXM1364111; chebi:61548), C6H11O9P, charge -2, SMILES O=P([O-])([O-])OC[C@H]1OC(O)[C@H](O)[C@@H](O)[C@@H]1O

The same reaction in each source database:
- BiGG: H+ + Alpha,alpha'-Trehalose 6-phosphate + UDP C9H11N2O12P2 = D-Glucose 6-phosphate + UDPglucose
- KEGG: UDP-glucose + D-Glucose 6-phosphate <=> UDP + alpha,alpha'-Trehalose 6-phosphate
- MetaCyc: UDP-alpha-D-glucose + D-glucopyranose 6-phosphate => alpha,alpha-trehalose 6-phosphate + UDP + H+
- Rhea: D-glucose 6-phosphate + UDP-alpha-D-glucose = alpha,alpha-trehalose 6-phosphate + UDP + H(+)
- SABIO-RK: D-Glucose 6-phosphate + UDPglucose = UDP + Trehalose 6-phosphate
- ModelSEED: UDP-glucose + D-glucose-6-phosphate = UDP + Trehalose 6-phosphate
- VMH: D-Glucose 6-phosphate + UDPglucose => h + UDP + alpha,alpha-Trehalose 6-phosphate

Names: Alpha,alpha-trehalose-phosphate synthase (UDP-forming); UDP-glucose:D-glucose-6-phosphate 1-alpha-D-glucosyltransferase; R00836; alpha,alpha-trehalose-phosphate synthase (UDP-forming)
EC numbers: 2.4.1.15 (alpha,alpha-trehalose-phosphate synthase (UDP-forming))
Source identifiers: BiGG TRE6PS, KEGG R00836, MetaCyc TREHALOSE6PSYN-RXN, Rhea 18889, SABIO-RK 1177, ModelSEED rxn00605, VMH TRE6PS
MetaNetX MNXR172016
